Pathway figure: Obesity and Free Fatty Acids (FFA)
Paper: Obesity and Free Fatty Acids (FFA). Guenther Boden. Endocrinol Metab Clin North Am. ;37(3):635-ix. PMC2596919, F2
Text mining of the figure suggests these Mus musculus genes: Acy1, Irs1, Irs2

Caption: The key event is an increase in plasma FFA concentration. This leads to the accumulation of fatty acid CoA and DAG, and activation of PKC in skeletal muscle, liver and vascular endothelial cells. It is assumed that activation of PKC interrupts insulin signaling by serine phosphorylation of IRS 1/2, resulting in a decrease in tyrosine phosphorylation of IRS 1/2. In endothelial cells, PKC has been shown to activate NAD(P)H oxidase, which produces reactive oxygen species and destroys NO. Elevation of plasma FFA levels also leads to the production of inflammatory and proatherogenic proteins through activation of the IKK/IκB-α/NFκB and JNK pathways. The broken lines indicate that activation of PKC by the IKK/IκB-α/NFκB pathway and by ROS is a possibility that has not yet been demonstrated in human muscle or liver. Increased FFA-induced insulin resistance reduces glucose uptake in muscle and increases glucose production in the liver. Together, this results in hyperglycemia. In endothelial cells, FFA-mediated insulin resistance results in decreased NO and decreased vasodilatation, which may contribute to the development of hypertension. In muscle and liver, FFA activation of the IKK/IκB-α/NFκB and JNK pathways results in low grade inflammation, which may promote ASVD and NAFLD. ASVD: atherosclerotic vascular disease; CoA: Coenzyme A; DAG: diacylglycerol; FFA: free fatty acids; IRS: insulin receptor substrate; NAD(P)H: nicotinamide adenine dinucleotide phosphate, reduced; NAFLD: non-alcoholic fatty liver disease; NFκB: nuclear factor κB; NO: nitric oxide; PI: phosphoinositide; PKC: protein kinase C; ROS: reactive oxygen species.
